Reaction: Oxypurinol-1-riboside (MNXM744805) [side 1] = Oxypurinol-1-riboside (MNXM744805) [side 2]
Mass and charge balanced. Transport between compartments.
Compounds:
- Oxypurinol-1-riboside (MNXM744805; biggM:oxy1rb), C10H12N4O7, charge 0, SMILES O=C1NC(=O)N(OC2OCC(O)C(O)C2O)C2=C1C=NN2

The same reaction in each source database:
- BiGG: Oxypurinol-1-riboside [model boundary] = Oxypurinol-1-riboside [extracellular]
- BiGG: Oxypurinol-1-riboside [extracellular] = Oxypurinol-1-riboside [cytosol]
- VMH: oxypurinol-1-riboside [cytosol] => oxypurinol-1-riboside [extracellular]

Names: Exchange reaction for oxypurinol-1-riboside in hepatic vein; Release of oxypurinol-1-riboside into hepatic vein

Source identifiers: BiGG EX_oxy1rb_e, BiGG OXYPR1tehv, VMH OXYPR1tehv
MetaNetX MNXR156954
